Lipniacki2004 - Mathematical model of NFKB regulatory module (BioModels BIOMD0000000786)

Organism: Mus musculus
Publication: PMID 15094015
Annotated as: Reactome R-HSA-5676594, NCIT:C132890, NCIT:C39173, GO:0034612

its a mathematical model studying impact of TNF on NFKB nuclear dynamics. This model is derived from Hoffmann2002 (PMID:12424381).

Compartments: Cytosol (size 1) GO:0005737; Nucleus (size 1) GO:0005634

Species
- IKK_neutral [Cytosol]: initial 0; UniProt Q60680 Chuk
- IKK_active [Cytosol]: initial 0; UniProt Q60680 Chuk
- IKK_inact [Cytosol]: initial 0; UniProt Q60680 Chuk
- IKKactive_IkB [Cytosol]: initial 0; UniProt Q9Z1E3 Nfkbia; UniProt Q60680 Chuk
- IkB [Cytosol]: initial 0; UniProt Q9Z1E3 Nfkbia
- IKKactive_IkB_NFKB [Cytosol]: initial 0; UniProt P25799 Nfkb1; UniProt Q60680 Chuk; UniProt Q9Z1E3 Nfkbia
- IkB_NFKB [Cytosol]: initial 0.06; UniProt P25799 Nfkb1; UniProt Q9Z1E3 Nfkbia
- NFKB [Cytosol]: initial 0; UniProt P25799 Nfkb1
- NFKB_nuc [Nucleus]: initial 0; UniProt P25799 Nfkb1
- IkB_nuc [Nucleus]: initial 0; UniProt Q9Z1E3 Nfkbia
- IkB_NFKB_nuc [Nucleus]: initial 0; UniProt Q9Z1E3 Nfkbia; UniProt P25799 Nfkb1
- IkB_mRNA [Nucleus]: initial 0; UniProt Q9Z1E3 Nfkbia
- A20_mRNA [Nucleus]: initial 0; UniProt Q60769 Tnfaip3
- A20 [Cytosol]: initial 0; UniProt Q60769 Tnfaip3
- TNF [Cytosol]: initial 0; fixed; UniProt P06804 Tnf. if({Time} > 3600,1,0)
- cgen_mRNA [Nucleus]: initial 0. it's an arbitarory proetin used to model nfkb induced transcription

Reactions
1. IKKn_production: (nothing) => IKK_neutral [Cytosol]
   rate = Cytosol * Constant_flux__irreversible(Kprod)
2. IKKn_degradation: IKK_neutral [Cytosol] => (nothing)
   rate = Cytosol * Kdeg * IKK_neutral
   GO:0030163
3. IKKn_activation: IKK_neutral [Cytosol] => IKK_active [Cytosol]
   modifier: TNF [Cytosol] (raises the rate)
   rate = Cytosol * function_for_R3(k1, TNF, IKK_neutral)
   NCIT:C64382
4. NFKB_export: NFKB [Cytosol] => (nothing)
   rate = Cytosol * i1 * NFKB
   GO:0006606
5. IkBn_NFKBn_binding: NFKB_nuc [Nucleus] + IkB_nuc [Nucleus] => IkB_NFKB_nuc [Nucleus]
   rate = Nucleus * a1 * NFKB_nuc * IkB_nuc
   GO:0005515
6. IkB_NFKB_n_export: IkB_NFKB_nuc [Nucleus] => (nothing)
   rate = Nucleus * function_for_transport(e2a, Kv, IkB_NFKB_nuc)
   GO:0006611
7. IkB_NFKB_binding: NFKB [Cytosol] + IkB [Cytosol] => IkB_NFKB [Cytosol]
   rate = Cytosol * a1 * NFKB * IkB
   GO:0005515
8. IkB_degradation: IkB_NFKB [Cytosol] => NFKB [Cytosol]
   rate = Cytosol * c6a * IkB_NFKB
   GO:0030163
9. IkBnuc_export: IkB_nuc [Nucleus] => (nothing)
   rate = Nucleus * function_for_transport(e1a, Kv, IkB_nuc)
   GO:0006611
10. IkB_export: IkB [Cytosol] => (nothing)
   rate = Cytosol * i1a * IkB
   GO:0006606
11. IkB_transcription: (nothing) => IkB_mRNA [Nucleus]
   modifier: NFKB_nuc [Nucleus] (raises the rate)
   rate = Nucleus * function_for_substrateless_production(c1a, NFKB_nuc)
   GO:0006351
12. IKKa_spon_inactivation: IKK_active [Cytosol] => IKK_inact [Cytosol]
   rate = Cytosol * k3 * IKK_active
   GO:0043687
13. IKKinact_degradation: IKK_inact [Cytosol] => (nothing)
   rate = Cytosol * Kdeg * IKK_inact
   GO:0030163
14. IKKa_degradation: IKK_active [Cytosol] => (nothing)
   rate = Cytosol * Kdeg * IKK_active
   GO:0030163
15. IKKa_IkB_binding: IKK_active [Cytosol] + IkB [Cytosol] => IKKactive_IkB [Cytosol]
   rate = Cytosol * a2 * IKK_active * IkB
   GO:0005515
16. IKKa_IkBNFKB_binding: IKK_active [Cytosol] + IkB_NFKB [Cytosol] => IKKactive_IkB_NFKB [Cytosol]
   rate = Cytosol * a3 * IKK_active * IkB_NFKB
   GO:0005515
17. IkBmRNA_degradation: IkB_mRNA [Nucleus] => (nothing)
   rate = Nucleus * c3a * IkB_mRNA
   GO:0006402
18. IkB_translation: (nothing) => IkB [Cytosol]
   modifier: IkB_mRNA [Nucleus] (raises the rate)
   rate = function_for_substrateless_production(c4a, IkB_mRNA)
   GO:0006412
19. IkB_con_degradation: IkB [Cytosol] => (nothing)
   rate = Cytosol * c5a * IkB
   GO:0030163
20. A20_transcription: (nothing) => A20_mRNA [Nucleus]
   modifier: NFKB_nuc [Nucleus] (raises the rate)
   rate = Nucleus * function_for_substrateless_production(c1, NFKB_nuc)
   GO:0006351
21. A20mRNA_degradation: A20_mRNA [Nucleus] => (nothing)
   rate = Nucleus * c3 * A20_mRNA
   GO:0006402
22. A20_translation: (nothing) => A20 [Cytosol]
   modifier: A20_mRNA [Nucleus] (raises the rate)
   rate = function_for_substrateless_production(c4, A20_mRNA)
   GO:0006412
23. A20_degradation: A20 [Cytosol] => (nothing)
   rate = Cytosol * c5 * A20
   GO:0030163
24. IKKa_inactivation_1: IKK_active [Cytosol] => IKK_inact [Cytosol]
   modifiers: TNF [Cytosol] (raises the rate), A20 [Cytosol]
   rate = Cytosol * function_for_R26(k2, TNF, A20, IKK_active)
   GO:0043687
25. cgen_transcription: (nothing) => cgen_mRNA [Nucleus]
   modifier: NFKB_nuc [Nucleus] (raises the rate)
   rate = Nucleus * function_for_substrateless_production(c1c, NFKB_nuc)
   GO:0006351
26. cgen_mRNA_degradation: cgen_mRNA [Nucleus] => (nothing)
   rate = Nucleus * c3c * cgen_mRNA
   GO:0006402
27. IkB_degradation_1: IKKactive_IkB_NFKB [Cytosol] => IKK_active [Cytosol] + NFKB [Cytosol]
   rate = Cytosol * t2 * IKKactive_IkB_NFKB
   GO:0030163
28. IkB_degradation_2: IKKactive_IkB [Cytosol] => IKK_active [Cytosol]
   rate = Cytosol * t1 * IKKactive_IkB
   GO:0030163
29. NFKBc_induced_NFKBn_production: (nothing) => NFKB_nuc [Nucleus]
   modifier: NFKB [Cytosol] (raises the rate)
   rate = function_for_indirect_transport(i1, Kv, NFKB)
   NCIT:C18103
30. IkBn_induced_IkBc_production: (nothing) => IkB [Cytosol]
   modifier: IkB_nuc [Nucleus] (raises the rate)
   rate = function_for_indirect_production(e1a, IkB_nuc)
   NCIT:C18103
31. IkBc_induced_IkBn_production: (nothing) => IkB_nuc [Nucleus]
   modifier: IkB [Cytosol] (raises the rate)
   rate = function_for_indirect_transport(i1a, Kv, IkB)
   NCIT:C18103
32. IkB_NFKB_n_induced_IkB_NFKBc_production: (nothing) => IkB_NFKB [Cytosol]
   modifier: IkB_NFKB_nuc [Nucleus] (raises the rate)
   rate = function_for_indirect_production(e2a, IkB_NFKB_nuc)
   NCIT:C18103

Rules and equations
- NFKB_total = IKKactive_IkB_NFKB + NFKB + IkB_NFKB + 1 / ModelValue_1 * NFKB_nuc + 1 / ModelValue_1 * IkB_NFKB_nuc
- TNF = TNF_R
- IkB_mRNA_amp = IkB_mRNA * 10000
- A20_mRNA_amp = A20_mRNA * 10000
- cgen_mRNA_amp = cgen_mRNA * 10000

Functions
- Constant_flux__irreversible(v) = v
- function_for_R3(K3, X1, Substrate) = K3 * X1 * Substrate
- function_for_R26(k, X1, X2, S1) = k * X1 * X2 * S1
- function_for_substrateless_production(k, X1) = k * X1
- function_for_transport(k, kv, S) = k * kv * S
- function_for_indirect_transport(x, kv, S) = x * kv * S
- function_for_indirect_production(x, S) = x * S

Parameters
Kv = 5; a1 = 0.5; a2 = 0.2; t1 = 0.1; a3 = 1; t2 = 0.1; c1a = 5e-07; c2a = 0; c3a = 0.0004; c4a = 0.5; c5a = 0.0001; c6a = 2e-05
c1 = 5e-07; c2 = 0; c3 = 0.0004; c4 = 0.5; c5 = 0.0003; k1 = 0.0025; k2 = 0.1; k3 = 0.0015; Kprod = 2.5e-05; Kdeg = 0.000125; i1 = 0.0025; e2a = 0.01
i1a = 0.001; e1a = 0.0005; c1c = 5e-07; c2c = 0; c3c = 0.0004; TNF_R = 0; ModelValue_1 (Initial for Kv) = 5

Initial assignments
- ModelValue_1 = Kv

Events
- TNF_stimulation: when time > 363600, set TNF_R = 1